Pathway figure: Occurrence of Calcium Oscillations in Human Spermatozoa Is Based on Spatial Signaling Enzymes Distribution
Paper: Occurrence of Calcium Oscillations in Human Spermatozoa Is Based on Spatial Signaling Enzymes Distribution. Julia Korobkin, et al. Int J Mol Sci. 2021 Aug;22(15):8018. PMC8347727, F1
Automatic matches of the figure's words to Homo sapiens gene names (unchecked): CATSPER1, CATSPER2, CATSPER3, CATSPER4, CATSPERB, CATSPERD, CATSPERG, ABHD2, ITPR1, ITPR3, F7, CALM1, CALM2, CALM3, KRIT1, CAMKMT

Caption: Scheme of the main biochemical reactions during sperm cell activation by progesterone. We suggest a division of the reactions into two modules—the CatSper module and the Calcium module. (a) CatSper module. Without activation, the CatSper channel is inhibited by the plasma membrane lipid 2-arachidonoylglycerol (2-AG). Progesterone activates an abhydrolase domain-containing protein 2 (ABHD2), an enzyme that cleaves 2-AG into arachidonic acid and glycerol, and thus activates CatSper. (b) Calcium module. Calcium ions enter cytosol through open CatSper channels and then diffuse into spermatozoon midpiece (MP), where a specific isoform of phospholipase C, PLCδ, is located. This enzyme activity is upregulated by calcium; PLCδ catalyzes IP3 production from the membrane phospholipid phosphatidylinositol 4,5-bisphosphate. IP3 activates IP3 channel-receptors (IP3R) located on the spermatozoon calcium store, RNE (redundant nuclear envelope), and thus induces calcium release into the cell cytosol. Plasma Membrane Calcium ATPase (PMCA) present in the sperm cilia membrane extrudes calcium into extracellular media. Signaling Pathway Calcium ATPase (SPCA) pumps calcium into the calcium stores RNE. Moreover, calcium buffers such as calmodulin (CaM) located in the cytosol and calreticulin (CalRet) located in the endoplasmic reticulum can reversibly bind calcium. IP3 is metabolized by inositol polyphosphate 5-phosphatase (IPP5P).
